Relations between molecules in a Homo sapiens pathway from HumanCyc.
These relations were computed from reaction records, so a cited paper may support only one of the underlying steps.

Each of adenine, 5-O-phosphonato-alpha-D-ribofuranosyl diphosphate(5-) is consumed under control of APRT [PMID 457664, 865583, 1746557, 3343350, 7056730, 7915931 and 4 more].
adenosine is used to produce adenine, alpha-D-ribose 1-phosphate(2-) [PMID 6087295, 9305963].
adenine is used to produce adenosine [PMID 6087295, 9305963]; adenosine 5'-monophosphate(2-) [PMID 457664, 18399692].
alpha-D-ribose 1-phosphate(2-) is used to produce adenosine [PMID 6087295, 9305963].
5-O-phosphonato-alpha-D-ribofuranosyl diphosphate(5-) is used to produce adenosine 5'-monophosphate(2-) [PMID 457664, 18399692].
APRT controls production of adenosine 5'-monophosphate(2-) [PMID 457664, 7056730, 18399692].
adenosine reacts with hydrogenphosphate [PMID 6087295, 9305963].
adenine reacts with alpha-D-ribose 1-phosphate(2-) [PMID 6087295, 9305963]; 5-O-phosphonato-alpha-D-ribofuranosyl diphosphate(5-) [PMID 457664, 692402, 865583, 1746557, 3343350, 6778226 and 5 more].

Genes (1): APRT
Small molecules (6): 5-O-phosphonato-alpha-D-ribofuranosyl diphosphate(5-); adenine; adenosine; adenosine 5'-monophosphate(2-); alpha-D-ribose 1-phosphate(2-); hydrogenphosphate

Pathway: adenine and adenosine salvage I